Caption: Mutation-activated HRasV12 in Ink4a/Arf–/– melanocytes triggers the Ikkβ/NF-κB signal transduction pathway, leading to inhibition of the apoptosis machinery (p53, p21, Bcl2, caspase 3 cleavage), a transcriptional burst of IL6 accompanied by activation of Stat3, cell cycle progression (with induction of Rb phosphorylation, aurora kinase, Cdk4, survivin), cell proliferation, and immortalization when p16/p19 are deleted. Deletion of Ikkb in these cells blocks cell cycle progression (reduced Rb phosphorylation, aurora kinase, Cdk4, and survivin expression), reduces proliferation, and enhances p53-mediated apoptosis. When p53 is knocked down in cells null for Ikkb, the induction of apoptosis is reversed, indicating that p53 induction (indicated by bold font) is required for the effects of loss of Ikkb on inhibition melanoma tumor growth. Therefore, deletion of Ikkb emerges as an effective target for treating melanoma tumors that express wild-type p53.
Paper: Conditional ablation of Ikkb inhibits melanoma tumor development in mice             . Jinming Yang, et al. J Clin Invest. 2010 Jul 1;120(7):2563-2574. PMC2898608, F7
Pathway figure: Conditional ablation of Ikkb inhibits melanoma tumor development in mice
